WDR5: innate immunity interactions
Curated in InnateDB. Organism: Homo sapiens.

- APP physically associates with WDR5 (physical association). protein array, PMID 21832049
- BMI1 physically associates with WDR5 (physical association). coimmunoprecipitation, epithelial cell, prostate gland, PMID 24457600